Cyclin-dependent protein kinase 5 holoenzyme complex, p35 variant
Organism: Mus musculus
Complex Portal accession: CPX-3143
Also called: CDK5-p35 complex; cyclin-dependent kinase 5 complex; Cyclin-dependent kinase 5/CDK5 activator 1; CDK5-CD5R1 complex
Assembly: Heterodimer

A proline-directed serine/threonine kinase complex that functions in neuronal activities unrelated to cell-cycle progression, including neuronal migration during the development of the central nervous system, dendritic spine morphogenesis, cortical lamination, fasciculation of axon fibres, synaptic activity, neuronal survival, and neuronal cell death in post-mitotic neurons. Phosphorylates cytoskeletal proteins. Participates in the regulation of the circadian clock by modulating the function of CLOCK protein (O08785). Unlike most CDKs, CDK5 is directly activated by the specific activators CDK5R1 (P61809) and CDK5R2 (O35926). Although cyclin I (Q9Z2V9) appears to be involved in the activation of CDK5 in the anti-apoptotic pathway (PMID:19729834) direct binding assays have yet to be published. Predominantly cytoplasmic, in association with plasma membrane. The proteolytic variant p25-CDK5 (CPX-3144) is nuclear.

Properties: Myristoylation on Gly2 regulates the membrane association of p35 and the N-terminal lysine cluster controls its trafficking to the plasma membrane. When p35 is not myristoylated, the Lys clusters appeared to function as nuclear localization signal (NLS).

Gene Ontology: cyclin-dependent protein kinase 5 holoenzyme complex (GO:0016533); cyclin-dependent protein serine/threonine kinase activity (GO:0004693)

Components:
1. Cdk5 (Cyclin-dependent kinase 5, UniProt P49615), 1 copy
2. Cdk5r1 (Cyclin-dependent kinase 5 activator 1, UniProt P61809), 1 copy

EC: 2.7.11.1
Rhea reactions: RHEA:17989, RHEA:46608
ChEMBL targets: CHEMBL3885555
Evidence: physical interaction evidence used in manual assertion (ECO:0000353); intact:EBI-7840587
References: PMID 18507738